Pathway figure: De-novo fatty acid synthesis in oleaginous microorganisms (adapted from [,,,,,]), and enzymes involved in lipid accumulation
Paper: An Overview of Potential Oleaginous Microorganisms and Their Role in Biodiesel and Omega-3 Fatty Acid-Based Industries. Alok Patel, et al. Microorganisms. 2020 Mar;8(3):434. PMC7143722, F3
Possible Homo sapiens genes, matched automatically to the figure's text: FADS2, LPA, FAS, ACY1, PTH

Caption: (A) De-novo fatty acid synthesis in oleaginous microorganisms (adapted from [,,,,,]), and enzymes involved in lipid accumulation. AC, aconitase; ACC, acetyl-CoA carboxylase; ACL, ATP-citrate lyase; ACP, acyl carrier protein; FAS, fatty acid synthetase; ICDH, iso-citrate dehydrogenase; MD, malate dehydrogenase (cytoplasmic); PD, pyruvate dehydrogenase; PAP, phosphatidic acid phosphohydrolase; DGAT; diacylglycerol acyltransferase; FAS: fatty acid synthase. (B) Biosynthesis pathway of omega-3 and -6 fatty acids (EPA and DHA) from parent fatty acids (LA and ALA) through a series of desaturation and elongation reactions [,,,].
